# N-Acetyl-beta-D-glucosaminyl-(1->3)-beta-D-galactosyl-(1->4)-beta-D-glucosyl-(1<->1)-ceramide
KEGG compound C04845
Also called: Lactotriaosylceramide; Lactotriosylceramide; N-Acetyl-D-glucosaminyl-1,3-beta-D-galactosyl-1,4-D-glucosylceramide; Ceramidetrisaccharide; Ceramidetrihexoside; N-Acetyl-D-glucosaminyl-1,3-beta-D-galactocyl-1,4-beta-glucosyl-1,1'-beta-ceramide; GlcNAc-beta1->3Gal-beta1->4Glc-beta1->1'Cer; GlcNAc-beta1->3LacCer; N-Acetyl-D-glucosaminyl-1,3-beta-D-galactosyl-1,4-beta-D-glucosylceramide

Properties
Formula: C39H69N2O18R

Reactions
UDP-N-acetyl-alpha-D-glucosamine + Lactosylceramide <=> UDP + N-Acetyl-beta-D-glucosaminyl-(1->3)-beta-D-galactosyl-(1->4)-beta-D-glucosyl-(1<->1)-ceramide (R04493, EC 2.4.1.206)
UDP-alpha-D-galactose + N-Acetyl-beta-D-glucosaminyl-(1->3)-beta-D-galactosyl-(1->4)-beta-D-glucosyl-(1<->1)-ceramide <=> UDP + 1,3-beta-D-Galactosyl-N-acetyl-D-glucosaminyl-1,3-beta-D-galactosyl-1,4-D-glucosylceramide (R04610, EC 2.4.1.86)
UDP-alpha-D-galactose + N-Acetyl-beta-D-glucosaminyl-(1->3)-beta-D-galactosyl-(1->4)-beta-D-glucosyl-(1<->1)-ceramide <=> UDP + beta-D-Galactosyl-(1->4)-N-acetyl-beta-D-glucosaminyl-(1->3)-beta-D-galactosyl-(1->4)-beta-D-glucosyl-(1<->1)-ceramide (R09755, EC 2.4.1.275)

Pathways
Glycosphingolipid biosynthesis - lacto and neolacto series (map00601)
Metabolic pathways (map01100)

Comment
Generic compound in reaction hierarchy
Same as: G00036

Cross-references
PubChem: 7402
